Pathway figure: Glycogen metabolism regulates macrophage-mediated acute inflammatory responses
Paper: Glycogen metabolism regulates macrophage-mediated acute inflammatory responses. Jingwei Ma, et al. Nat Commun. 2020;11:1769. PMC7156451, Fig. 9
Possible Homo sapiens genes, matched automatically to the figure's text: PGM1, STAT1, RARB, PYGL, GYS1

Caption: In inflammatory macrophages, glycogen is synthesized and then channeled through glycogenolysis to generate G6P and further through the pentose phosphate pathway to yield abundant NADPH, ensuring high levels of reduced glutathione for inflammatory macrophage survival. Glycogen metabolism also increases UDPG levels and the receptor P2Y14 in macrophages. The UDPG/P2Y14signaling pathway not only upregulates the expression of STAT1 via activating RARβ but also promotes STAT1 phosphorylation by downregulating phosphatase TC45.
